Reaction catalysed:
- 2-hydroxycyclohexan-1-one + NADPH + O2 = 6-oxohexanoate + NADP(+) + H2O
Rhea reactions: 2-hydroxycyclohexan-1-one + NADPH + O2 = 6-oxohexanoate + NADP(+) + H2O (RHEA:33283)

This is EC 1.14.13.66, 2-hydroxycyclohexanone 2-monooxygenase.
Class: Oxidoreductases (EC 1.-.-.-) > Acting on paired donors, with incorporation or reduction of molecular oxygen. The oxygen incorporated need not be derived from O2 (EC 1.14.-.-) > With NADH or NADPH as one donor, and incorporation of one atom of oxygen (EC 1.14.13.-)
Comments:
- Formerly EC 1.14.12.6.
